A drug

[Properties]
  Formula: C31H38N2O
  Exact mass: 454.2984
  Mol weight: 454.64

[Efficacy]
  Anti-emetic, Neurokinin NK1 antagonist

[Targets]
  TACR1 (NK1R)

[Pathways of the targets]
  Neuroactive ligand-receptor interaction (hsa04080)

This drug is Ezlopitant (USAN/INN).
KEGG drug D04122

[Classification]
  Target-based classification of drugs > G Protein-coupled receptors > Rhodopsin family > Tachykinin > TACR1 (NK1R)

[Comment]
  Treatment of emesis, pain, and inflammation

[Cross-references]
  CAS: 147116-64-1
  PubChem: 47206070
  LigandBox: D04122
